Organism: Homo sapiens
Category: Metabolite Pathway / Drug Action

## Reactions
1. Prednisone + Hydrogen Ion => Prednisolone; catalysed by Cytochrome P450 3A4 (CYP3A4); in Endoplasmic Reticulum Membrane

## Linked pathways
Prednisolone Pathway (SMP0000632)

## Proteins
Cytochrome P450 3A4 (CYP3A4, P08684)

## Metabolites
Hydrogen Ion; Prednisolone; Prednisone

## Summary
Prednisone is a medication that is used to suppress the immune system. It works by interrupting cytokine pathways type 1 and type 2. It is administered orally, through tablet, or solution (concentrated or non-concentrated). Prednisone is a glucocorticoid, and as well as being used for immune system suppression, it is used for its anti inflammatory properties. It exerts these properties by binding to glucocorticoid receptors in the cell, which inhibits inflammatory cells. This prevents inflammatory mediators from being expressed.

## References
PMID 19482216, PMID 2199128, PMID 19571590, PMID 11181494, PMID 3460094, PMID 3267210

Pathway: Prednisone Action Pathway (SMP0000440, PW000438)